hsa-miR-885-5p
Homo sapiens, miRTarBase

Content: experimentally tested microRNA to target interactions; genes are those of the organism named

Repressed targets with strong evidence (10):
- CASP3 (caspase 3): Luciferase reporter assay (site AUACACACAGCAUGUAAUGGUAUC, AUACACAUAGCAUGUAAUGGUAUC); PMID 23271051
- CDK2 (cyclin dependent kinase 2): Luciferase reporter assay, Northern blot, qRT-PCR, Western blot (site UGGGGUUUUGUAAUG); PMID 21233845
- CTNNB1 (catenin beta 1): Immunohistochemistry, In situ hybridization, Luciferase reporter assay, qRT-PCR, Western blot; PMID 27738331
- EYA3 (EYA transcriptional coactivator and phosphatase 3): Luciferase reporter assay, Western blotting, qRT-PCR (site GGGTAATGTATATTGTAATGC); PMID 33710774
- HOXA-AS2 (HOXA cluster antisense RNA 2): Luciferase reporter assay, Western blotting, Immunoprecipitaion (IP), qRT-PCR; PMID 33430870
- IGF1R (insulin like growth factor 1 receptor): Luciferase reporter assay, Western blot, qRT-PCR (site GUAAUGG, UAAUGG); PMID 26554827
- MCM5 (minichromosome maintenance complex component 5): Luciferase reporter assay, Northern blot, qRT-PCR, Western blot (site AGAGGAAGGAGCUGUAGUG); PMID 21233845
- MTPN (myotrophin): Luciferase reporter assay, qRT-PCR, Quantitative proteomic approach, Western blotting (site AATCATATCTTTCTAAGCGGTAATGGA); PMID 34170484
- PTEN (phosphatase and tensin homolog): Luciferase reporter assay, Western blotting, qRT-PCR, Immunohistochemistry (IHC), in vitro cullelar assays, In situ hybridization, Flow cytometry, RNA pull down assay (site TTTTTAATGG//TTCTTAATGG//ATTATAATGG); PMID 34901392
- RBBP4 (RB binding protein 4, chromatin remodeling factor): Luciferase reporter assay, Western blotting, Immunoprecipitaion (IP), qRT-PCR; PMID 33430870

Weak evidence from HITS-CLIP, PMID 19536157 (5):
NPVF, GLUD2, GLUD1, BUB3, TFAP2B

Weak evidence from HITS-CLIP, PMID 21572407 (1):
- NWD1 (NACHT and WD repeat domain containing 1)

Weak evidence from HITS-CLIP, PMID 23824327 (9):
- RUNX1T1 (RUNX1 partner transcriptional co-repressor 1)
- APOB (apolipoprotein B)
- PELI3 (pellino E3 ubiquitin protein ligase family member 3)
- METTL1 (methyltransferase 1, tRNA methylguanosine)
- GXYLT1 (glucoside xylosyltransferase 1)
- MACC1 (MET transcriptional regulator MACC1)
- LINC02898 (long independently transcribed non-coding RNA 2898)
- USP22 (ubiquitin specific peptidase 22)
- HHIPL1 (HHIP like 1)

Weak evidence from HITS-CLIP, PMID 27418678 (1):
SMIM21

Weak evidence from PAR-CLIP, PMID 20371350 (7):
FEN1 HNRNPL MSL2 SDCBP SIX4 SUV39H2 ZNF350

Weak evidence from PAR-CLIP, PMID 21572407 (5):
FBXO28, GAL, HOXB3, TENT2, TMEM185B

Weak evidence from PAR-CLIP, PMID 22012620 (9):
TAF1D, SYNM, SHC3, BUB1, SOD2, POF1B, CEP170, SULT1B1, GREB1

Weak evidence from PAR-CLIP, PMID 22100165 (2):
ANKRD17, TRIP13

Weak evidence from PAR-CLIP, PMID 23446348 (11):
ARHGAP42, CFAP418, JMY, PAFAH1B1, PPIP5K2, SERBP1, SRSF2, STAMBPL1, TBCEL, TNIP1, ZXDB

Weak evidence from PAR-CLIP, PMID 23592263 (6):
ZNF148 CASP16P RAC1 TMC7 ZNF460 EIF4G2

Weak evidence from PAR-CLIP, PMID 24398324 (1):
BNIP2

Weak evidence from PAR-CLIP, PMID 26701625 (1):
ATG12

Weak evidence from PAR-CLIP, PMID 27292025 (1):
KNTC1
